hypothetical protein (PA2452)

Organism: Pseudomonas aeruginosa PAO1
Location: Unknown
General function: iron ion transport
Specific function: iron ion binding, enterochelin esterase activity